Malyl-CoA (cpd02662) in ModelSEED biochemistry

formula C25H35N7O20P3S, charge -5, mass 879.0; SMILES CC(C)(COP(=O)([O-])OP(=O)([O-])OC[C@H]1O[C@@H](n2cnc3c(N)ncnc32)[C@H](O)[C@@H]1OP(=O)([O-])[O-])[C@@H](O)C(=O)NCCC(=O)NCCSC(=O)C[C@H](O)C(=O)[O-]; InChIKey HJQWLHMLMCDAEL-ZTGLTYRUSA-I

Synonyms: (2S)-4-malyl-CoA; (2S)-malyl-CoA; (3S)-3-Carboxy-3-hydroxypropanoyl-CoA; (3S)-3-Carboxy-3-hydroxypropionyl-CoA; (3S)-3-carboxy-3-hydroxypropanoyl-CoA; (3S)-3-carboxy-3-hydroxypropanoyl-CoA pentaanion; (3S)-3-carboxy-3-hydroxypropanoyl-coenzyme A(5-); (3S)-3-carboxy-3-hydroxypropionyl-CoA

KEGG C04348; MetaCyc CPD-208; ChEBI 57317

Formed in:
- Succinyl-CoA + L-Malate <=> Succinate + Malyl-CoA (rxn00286, EC 2.8.3.-, 2.8.3.22)
- ATP + CoA + L-Malate <=> ADP + Phosphate + Malyl-CoA (rxn00934, EC 6.2.1.9)
Consumed in:
- Malyl-CoA <=> Acetyl-CoA + Glyoxalate (rxn00331, EC 4.1.3.24)
- H2O + Malyl-CoA => CoA + H+ + L-Malate (rxn40362, EC 3.1.2.30)